Gibberellin A14 aldehyde
KEGG compound C11853

[Properties]
  Formula: C20H28O4
  Exact mass: 332.1988
  Mol weight: 332.43

[Reactions]
  Gibberellin A14 aldehyde <=> Gibberellin A14 (R06339)
  Gibberellin A12 aldehyde <=> Gibberellin A14 aldehyde (R06341)

[Pathways]
  Diterpenoid biosynthesis (map00904)
  Metabolic pathways (map01100)
  Biosynthesis of secondary metabolites (map01110)

[Modules]
  Gibberellin A1 biosynthesis, GGPP => GA1 (M00929)

[Classification]
  Lipids > PR  Prenol lipids > PR01 Isoprenoids > PR0104 C20 isoprenoids (diterpenes) > PR010417 Gibberellins
  Phytochemical compounds > Terpenoids > Diterpenoids (C20) > Gibberellins

[Cross-references]
  CAS: 35470-76-9
  PubChem: 14015
  ChEBI: 29589
  LIPIDMAPS: LMPR0104170010
  KNApSAcK: C00007331
  J-GLOBAL: J2.777.627B
